EC 3.4.21.59: Tryptase (BRENDA) (part 1 of 5)
Reaction: Preferential cleavage: Arg-/-, Lys-/-, but with additional information restricted specificity than trypsin
Class: Hydrolases > Acting on peptide bonds (peptidases) > Serine endopeptidases
Synonyms: alpha 1-tryptase, alpha tryptase, alpha-tryptase, basal serum tryptase, beta tryptase I, beta tryptase II, beta-tryptase, betaII-tryptase, BLCT, bovine liver capsule tryptase, bovine mast cell tryptase, BTM, delta-tryptase, gamma-tryptase, group 2 tryptase, HAST, HMC-1 tryptase, HTbeta, human beta-tryptase, human betaII-tryptase, human lung tryptase, human mast cell tryptase, human mast cell tryptase beta I, human tryptase alpha, human tryptase beta, human tryptase beta/2, human tryptase-beta, Lung tryptase, Mast cell neutral proteinase, mast cell protease 11, mast cell protease 6, mast cell protease 7, Mast cell protease II, mast cell protease-6, Mast cell proteinase II, Mast cell tryptase, mast cell tryptase beta, mast cell-specific protease, mast cell-specific tryptase, MC protease 6, MC protease 7, MC protease-6, MC tryptase, MCP-11, MCP-6, MCP-7, MCT, mMCP-6, mouse mast cell protease 6, mouse mast cell protease-6, Pituitary tryptase, Proteinase, mast cell neutral, Proteinase, mast cell serine, II, Proteinase, mast cell serine, tryptase, Prss31, Rat mast cell protease II, rHT, S-tryptase, sBT, serine protease tryptase, serum baseline tryptase, serum mast cell tryptase, serum tryptase, Skin tryptase, TMT, transmembrane tryptase, tryptase, tryptase alpha, tryptase alpha-1, tryptase beta, tryptase beta-1, tryptase beta-2, Tryptase M, Tryptase, skin, tryptase-2, tryptase-beta, tryptase-beta1

Harvima, I.T.; Schechter, N.M.; Harvima, R.J.; Fräki, J.E. Human skin tryptase: purification, partial characterization and comparison with human lung tryptase (1988), Biochim. Biophys. Acta, 957, 71-80.
Organisms: Homo sapiens
Substrates and products: Benzyloxycarbonyl-Arg 4-nitroanilide + H2O -> Benzyloxycarbonyl-Arg + 4-nitroaniline; Benzyloxycarbonyl-Gly-Arg 4-trifluoromethylcoumarin 7-amide + H2O -> Benzyloxycarbonyl-Gly-Arg + 7-amino-4-trifluoromethylcoumarin; Benzyloxycarbonyl-Gly-Pro-Arg 4-nitroanilide + H2O -> Benzyloxycarbonyl-Gly-Pro-Arg + 4-nitroaniline; Benzyloxycarbonyl-Lys-Arg 4-trifluoromethylcoumarin 7-amide + H2O -> Benzyloxycarbonyl-Lys-Arg + 7-amino-4-trifluoromethylcoumarin
Inhibitors (-): benzamidine; diisopropyl fluorophosphate; leupeptin; N-tosyl-L-Phe chloromethyl ketone
kcat: 5.35 s-1 for benzyloxycarbonyl-Arg 4-nitroanilide (skin enzyme); 5.52 s-1 for benzyloxycarbonyl-Arg 4-nitroanilide (lung enzyme); 45.7 s-1 for Benzyloxycarbonyl-Lys-Arg 4-trifluoromethylcoumarin 7-amide (skin and lung enzyme); 104 s-1 for Benzyloxycarbonyl-Gly-Arg 4-trifluoromethylcoumarin 7-amide (skin enzyme); 107 s-1 for Benzyloxycarbonyl-Gly-Arg 4-trifluoromethylcoumarin 7-amide (lung enzyme); 551 s-1 for Benzyloxycarbonyl-Gly-Pro-Arg 4-nitroanilide (skin enzyme); 553 s-1 for Benzyloxycarbonyl-Gly-Pro-Arg 4-nitroanilide (lung enzyme)
Source tissue: lung; skin
Subunits: tetramer (x * 34000 + x * 38000, human, SDS-PAGE)
Molecular weight: 34000 Da (x * 34000 + x * 38000, human, SDS-PAGE); 38000 Da (x * 34000 + x * 38000, human, SDS-PAGE); 120000 Da (human, gel filtration)
Stability: addition of protein to the tryptase-heparin mixture is needed to keep the enzyme stable; heparin glycosaminoglycan partially stabilizes the tryptase; In low-salt buffer the enzyme is labile, at least 1.4 M KCl is needed to keep the enzyme stable if incubated at 37°C for 30 min

Kido, H.; Fukusen, N.; Katunuma, N. Chymotrypsin- and trypsin-type serine proteases in rat mast cells: properties and functions (1985), Arch. Biochem. Biophys., 239, 436-443.
Organisms: Rattus norvegicus
Natural substrates and products: enzyme plays a crucial role in the process of degranulation
Substrates and products: N-tert-Butyloxycarbonyl-Ile-Glu-Gly-Arg 4-methylcoumarin 7-amide + H2O -> N-tert-Butyloxycarbonyl-Ile-Glu-Gly-Arg + 7-amino-4-methylcoumarin (rapid hydrolysis by free enzyme, scarcely hydrolyzed by the enzyme associated with trypstatin); N-tert-Butyloxycarbonyl-Phe-Ser-Arg 4-methylcoumarin 7-amide + H2O -> N-tert-Butyloxycarbonyl-Phe-Ser-Arg + 7-amino-4-methylcoumarin; N-tert-Butyloxycarbonyl-Val-Pro-Arg 4-methylcoumarin 7-amide + H2O -> N-tert-Butyloxycarbonyl-Val-Pro-Arg + 7-amino-4-methylcoumarin
Metals and ions: CaCl2 (tryptase free from trypstatin is activated by 10 mM CaCl2, but tryptase associated with trypstatin is not)
Inhibitors (-): alpha1-antitrypsin; antipain; Aprotinin; diisopropyl fluorophosphate; leupeptin; Soybean trypsin inhibitor; Trypstatin (inhibition above pH 7.5)
Localisation: mast cell granule
Source tissue: mast cell (peritoneal)
Molecular weight: MW of the complex of tryptase and trypstatin: 144000, rat, gel filtration, MW of trypstatin is 7600 on gel filtration
pH optimum: 7.5 (tryptase associated with trypstatin); 8.5 (tryptase free of trypstatin)
Purification: with an associated protein (trypstatin) that inhibits the protease activity above pH 7.5 (enzyme from peritoneal mast cells)

Tanaka, T.; McRae, B.J.; Cho, K.; Cook, R.; Fraki, J.E.; Johnson, D.A.; Powers, J.C. Mammalian tissue trypsin-like enzymes. Comparative reactivities of human skin tryptase, human lung tryptase, and bovine trypsin with peptide 4-nitroanilide and thioester substrates (1983), J. Biol. Chem., 258, 13552-13557.
Organisms: Homo sapiens
Natural substrates and products: the preference of the skin tryptase for substrates with 2 terminal basic residues indicates that this enzyme could process prohormones and proproteins which contain this structural feature at the cleavage site
Substrates and products: Benzoyl-L-Lys-Gly-L-Arg 4-nitroanilide + H2O -> Benzoyl-L-Lys-Gly-L-Arg + 4-nitroaniline (best of the substrates screened); Benzyloxycarbonyl-Glu-Phe-Arg 4-nitroanilide + H2O -> Benzyloxycarbonyl-Glu-Phe-Arg + 4-nitroaniline (best substrate for lung enzyme); Benzyloxycarbonyl-Lys-Arg-S-CH2(CH3)2 + H2O -> Benzyloxycarbonyl-Lys-Arg + S-CH2(CH3)2 (best substrate for skin enzyme); skin and lung enzymes have both extended substrate-binding sites and proline residues at P3 substantially decrease kcat/Km, both enzymes prefer the tripeptide 4-nitroanilides with a P2 Gly residue over Phe, both favour the substrate benzyloxycarbonyl-Lys-Gly-Arg 4-nitroanilide over similar substrates containing six other representive amino acid residues at P3
Inhibitors (-): p-Aminophenylmethanesulfonyl fluoride (lung enzyme is inhibited over 3times faster than the skin enzyme)
KM: overview: kinetic constant for the hydrolysis of synthetic thioester substrates and 4-nitroanilide substrates by the lung and by the skin enzyme
kcat: overview: kinetic constant for the hydrolysis of synthetic thioester substrates and 4-nitroanilide substrates by the lung and by the skin enzyme
Source tissue: lung; skin

Vanderslice, P.; Ballinger, S.M.; Tam, E.K.; Goldstein, S.M.; Craik, C.S.; Caughey, G.H. Human mast cell tryptase: multiple cDNAs and genes reveal a multigene serine protease family (1990), Proc. Natl. Acad. Sci. USA, 87, 3811-3815.
Organisms: Homo sapiens
Source tissue: mast cell
Cloning: human mast cell tryptases are the products of a multigene family

Cromlish, J.A.; Seidah, N.G.; Marcinkiewicz, M.; Hamelin, J.; Jonson, D.A.; Chretien, M. Human pituitary tryptase: molecular forms, NH2-terminal sequence, immunocytochemical localization, and specificity with prohormone and fluorogenic substrates (1987), J. Biol. Chem., 262, 1363-1373.
Organisms: Homo sapiens
Substrates and products: Benzyloxycarbonyl-L-Ala-L-Arg-L-Arg 4-methylcoumarin 7-amide + H2O -> Benzyloxycarbonyl-L-Ala-L-Arg-L-Arg + 7-amino-4-methylcoumarin; benzyloxycarbonyl-L-Ala-L-Leu-L-Lys-7-amido-4-methylcoumarin + H2O -> benzyloxycarbonyl-L-Ala-L-Leu-L-Lys + 7-amino-4-methylcoumarin; Benzyloxycarbonyl-L-Ala-L-Lys-L-Arg 4-methylcoumarin 7-amide + H2O -> Benzyloxycarbonyl-L-Ala-L-Lys-L-Arg + 7-amino-4-methylcoumarin; Benzyloxycarbonyl-L-Ala-L-Lys-L-Lys 4-methylcoumarin 7-amide + H2O -> Benzyloxycarbonyl-L-Ala-L-Lys-L-Lys + 7-amino-4-methylcoumarin; pituitary enzyme has a preference for cleaving COOH-terminal to arginine or lysine residues which are preceded by a proline residue 4 or 6 residues NH2-terminal to the site of cleavage
Inhibitors (-): antipain; CaCl2; D-Tyr-Glu-Phe-Lys-Arg-CH2Cl; diisopropyl fluorophosphate; DTNB; HgCl2; leupeptin; N-tosyl-L-Lys chloromethyl ketone; NaCl (reversible at 1 M); p-chloromercuribenzoate; PMSF; ZnSO4
KM: 0.0138 mM for Benzyloxycarbonyl-L-Ala-L-Lys-L-Arg 4-methylcoumarin 7-amide; 0.0148 mM for Benzyloxycarbonyl-L-Ala-L-Lys-L-Lys 4-methylcoumarin 7-amide; 0.0409 mM for Benzyloxycarbonyl-L-Ala-L-Arg-L-Arg 4-methylcoumarin 7-amide; 0.323 mM for benzyloxycarbonyl-L-Ala-L-Leu-L-Lys-7-amido-4-methylcoumarin
kcat: 1520 s-1 for Benzyloxycarbonyl-L-Ala-L-Lys-L-Lys 4-methylcoumarin 7-amide; 1870 s-1 for benzyloxycarbonyl-L-Ala-L-Leu-L-Lys-7-amido-4-methylcoumarin; 2040 s-1 for Benzyloxycarbonyl-L-Ala-L-Arg-L-Arg 4-methylcoumarin 7-amide; 3290 s-1 for Benzyloxycarbonyl-L-Ala-L-Lys-L-Arg 4-methylcoumarin 7-amide
Source tissue: mast cell (present in pituitary connective tissue)
Post-translational modification: glycoprotein (some of the MW heterogeneity of the multiple forms results from N-linked glycosylation)
Subunits: tetramer (4 * 32400-36300, human, SDS-PAGE, various enzyme forms)
Molecular weight: 110000 Da (human, gel filtration in presence of 0.3 M NaCl)
Storage: -20°C
Purification: multiple forms

Schwartz, L.B. Tryptase: a mast cell serine protease (1994), Methods Enzymol., 244, 88-100.
Organisms: Bos taurus, Canis lupus familiaris, Homo sapiens, Rattus norvegicus
Natural substrates and products: potential biological activities of human enzyme: 1. fibrinogenolysis, prevents clotting at local sites of mast cell activation [Homo sapiens]; 2. augmentation of histamine-mediated contractility of airway smooth, increases airway hyperreactivity to histamine and allergens, 3. degradation of vasoactive intestinal peptide, decreases endogenous bronchodilatory activity in lung 4. activation of prostromelysin, facilitates activation of procollagenase and tissue remodeling, 5. degradation of fibronectin, tissue remodeling, 6. stimulation of fibroblast proliferation, enhances fibrogenesis or wound repair [Homo sapiens]
Inhibitors (-): alpha1-antitrypsin (human and dog enzyme insensitive) [Canis lupus familiaris, Homo sapiens]; alpha1-antitrypsin (rat peritoneal mast cell enzyme, no inhibition of skin enzyme) [Rattus norvegicus]; antipain [Homo sapiens, Rattus norvegicus]; Aprotinin [Bos taurus, Homo sapiens, Rattus norvegicus]; Soybean trypsin inhibitor (inhibition of rat peritoneal mast cell enzyme, no inhibition of skin enzyme) [Rattus norvegicus]
Localisation: mast cell granule [Homo sapiens, Rattus norvegicus, Bos taurus, Canis lupus familiaris]
Source tissue: lung [Homo sapiens]; mast cell [Homo sapiens, Canis lupus familiaris]; mast cell (peritoneal) [Rattus norvegicus]; mast cell (from liver capsule) [Bos taurus]; skin [Homo sapiens, Rattus norvegicus]
Post-translational modification: glycoprotein [Bos taurus, Canis lupus familiaris]; glycoprotein (carbohydrate is present on each subunit) [Homo sapiens, Rattus norvegicus]
Subunits: x * 39000-40000, bovine [Homo sapiens, Rattus norvegicus, Bos taurus, Canis lupus familiaris]; tetramer (4 * 30000-40000, mast cell enzyme) [Homo sapiens, Rattus norvegicus, Canis lupus familiaris]; tetramer (4 * 31000-34000, human) [Homo sapiens, Rattus norvegicus, Canis lupus familiaris]; tetramer (4 * 30000-35000, dog) [Homo sapiens, Rattus norvegicus, Canis lupus familiaris]
Molecular weight: 134000 Da (human) [Homo sapiens]; 144000 Da (dog) [Canis lupus familiaris]; 145000-160000 Da (rat mast cell enzyme) [Rattus norvegicus]; 360000 Da (bovine) [Bos taurus]
Temperature optimum: 37 °C (assay at) [Homo sapiens]
Stability: heparin stabilizes human and dog enzyme [Homo sapiens, Canis lupus familiaris]
Purification: skin-derived enzyme is not associated with trypstatin [Rattus norvegicus]; with an associated protein (trypstatin) that inhibits the protease activity above pH 7.5 (enzyme from peritoneal mast cells) [Rattus norvegicus]

Rest, R.F. Human neutrophil and mast cell proteases implicated in inflammation (1988), Methods Enzymol., 163, 309-327.
Organisms: Homo sapiens
Substrates and products: the enzyme inactivates fibrinogen and high-molecular weight kininogen and converts C3 to C3a
Inhibitors (-): antipain; benzamidine; diisopropyl fluorophosphate; leupeptin; alpha2-macroglobulin; not: alpha1-proteinase inhibitor; N-tosyl-L-Lys chloromethyl ketone; Trypstatin (purification)
Source tissue: lung; mast cell
Subunits: tetramer (x * 31000 + x * 33000, human, SDS-PAGE, the enzyme is apparently a noncovalently linked tetramer with two sets of dissimilar, although antigenically related polypeptides)
Molecular weight: 31000 Da (x * 31000 + x * 33000, human, SDS-PAGE, the enzyme is apparently a noncovalently linked tetramer with two sets of dissimilar, although antigenically related polypeptides); 33000 Da (x * 31000 + x * 33000, human, SDS-PAGE, the enzyme is apparently a noncovalently linked tetramer with two sets of dissimilar, although antigenically related polypeptides); 135000-144000 Da (human)

Kido, H.; Yokogoshi, Y.; Katunuma, N. Kunitz-type protease inhibitor found in rat mast cells. Purification, properties, and amino acid sequence (1988), J. Biol. Chem., 263, 18104-18107.
Organisms: Rattus norvegicus
Source tissue: mast cell

Kido, H.; Fukusen, N.; Katunuma, N.; Morita, T.; Iwanaga, S. Tryptase from rat mast cells converts bovine prothrombin to thrombin (1985), Biochem. Biophys. Res. Commun., 132, 613-619.
Organisms: Rattus norvegicus
Substrates and products: bovine prothrombin + H2O -> ?; N-tert-Butyloxycarbonyl-Val-Pro-Arg 4-methylcoumarin 7-amide + H2O -> N-tert-Butyloxycarbonyl-Val-Pro-Arg + 7-amino-4-methylcoumarin; prothrombin + H2O -> thrombin + ?
KM: 0.0023 mM for bovine prothrombin
kcat: 46.3 s-1 for bovine prothrombin
Source tissue: mast cell

Schechter, N.M.; Slavin, D.; Fetter, R.D.; Lazarus, G.S.; Fräki, J.E. Purification and identification of two serine class proteinases from dog mast biochemically and immunologically similar to human proteinases tryptase and chymase (1988), Arch. Biochem. Biophys., 262, 232-244.
Organisms: Canis lupus familiaris
Inhibitors (-): diisopropyl fluorophosphate; leupeptin; N-tosyl-L-Lys chloromethyl ketone; PMSF
Subunits: tetramer (4 * 35000, dog, SDS-PAGE)
Molecular weight: 35000 Da (4 * 35000, dog, SDS-PAGE); 140000 Da (dog, gel filtration)

Alter, S.C.; Metcalfe, D.D.; Bradford, T.R.; Schwartz, L.B. Regulation of human mast cell tryptase. Effects of enzyme concentration, ionic strength and the structure and negative charge density of polysaccharides (1987), Biochem. J., 248, 821-827.
Organisms: Homo sapiens
Substrates and products: Tosyl-Arg methyl ester + H2O -> ?; Tosyl-Gly-Pro-Lys 4-nitroanilide + H2O -> Tosyl-Gly-Pro-Lys + 4-nitroaniline
KM: effect of NaCl on Km
kcat: effect of NaCl on turnover number
Stability: chondroitin monosulfate stabilizes, prolongs t1/2 at 37°C 20fold; chondroitin sulfate E stabilizes, prolongs t1/2 at 37°C 69fold; heparan sufate stabilizes, prolongs t1/2 at 37°C 20fold; heparin glycosaminoglycan fragments of MW greater than 5700 stabilizes; increasing the NaCl concentration from 0.01 M to 1.0 M increases stability of free tryptase, in the presence of stabilizing polysaccharides it decreases the stability of tryptase until dissociation of tryptase from each polysaccharide occurs, thereafter tryptase stability increases as does that of free tryptase; poly-D-glutamic acid stabilizes, prolongs t1/2 at 37°C 55fold: Dextran sulfate and heparin provide complete stabilization of tryptase activity for 120 min at 37°C

Schwartz, L.B.; Bradford, T.R. Regulation of tryptase from human lung mast cells by heparin. Stabilization of the active tetramer (1986), J. Biol. Chem., 261, 7372-7379.
Organisms: Homo sapiens
Inhibitors (-): diisopropyl fluorophosphate
Source tissue: lung; mast cell
Subunits: tetramer (2 * 34000 + 2 * 33000, human, SDS-PAGE of DFP-inhibited enzyme)
Molecular weight: 33000 Da (2 * 34000 + 2 * 33000, human, SDS-PAGE of DFP-inhibited enzyme); 34000 Da (2 * 34000 + 2 * 33000, human, SDS-PAGE of DFP-inhibited enzyme); 132000 Da (human, gel filtration)
Stability: heparin glycosaminoglycan stabilizes, maximal stabilization at a weight ratio to tryptase equal to or greater than unity

Powers, J.C.; Tanaka, T.; Harper, J.W.; Minematsu, Y.; Barker, L.; Lincoln, D.; Crumley, K.V.; Fraki, J.E.; Schechter, N.M.; Lazarus, G.G.; Nakajima, K.; Nakashino, K.; Neurath, H.; Woodbury, R.G. Mammalian chymotrypsin-like enzymes. Comparative reactivities of rat mast cell proteases, human and dog skin chymases, and human cathepsin G with peptide 4-nitroanilide substrates and with peptide chloromethyl ketone and sulfonyl fluoride inhibitors (1985), Biochemistry, 24, 2048-2058.
Organisms: Rattus norvegicus
Substrates and products: specificity overview: peptide 4-nitroanilides
Inhibitors (-): Peptide chloromethyl ketone inhibitors; Sulfonyl fluoride inhibitors
KM: overview: Km values of peptide 4-nitroanilide substrates
kcat: of peptide 4-nitroanilide substrates

Yoshida, N.; Everitt, M.T.; Neurath, H.; Woodbury, R.G.; Powers, J.C. Substrate specificity of two chymotrypsin-like proteases from rat mast cells. Studies with peptide 4-nitroanilides and comparison with cathepsin G (1980), Biochemistry, 19, 5799-5804.
Organisms: Rattus norvegicus
Substrates and products: specificity overview: peptide 4-nitroanilides
Inhibitors (-): Peptide chloromethyl ketone inhibitors
KM: overview: Km values of peptide 4-nitroanilide substrates
kcat: of peptide 4-nitroanilide substrates
Source tissue: mast cell

Alter, S.C.; Schwartz, L.B. Effect of histamine and divalent cations on the activity and stability of tryptase from human mast cells (1989), Biochim. Biophys. Acta, 991, 426-430.
Organisms: Homo sapiens
Substrates and products: Tosyl-Gly-Pro-Lys 4-nitroanilide + H2O -> Tosyl-Gly-Pro-Lys + 4-nitroaniline
Inhibitors (-): Calcium (5 mM is needed to cause an irreversible 50% loss of activity after 60 min at room temperature); histamine; not affected by the protein inhibitors of serine proteinases normally present in human extracellular fluids
Source tissue: mast cell
Stability: calcium destabilizes; heparin stabilizes

Alter, S.C.; Kramps, J.A.; Janoff, A.; Schwartz, L.B. Interactions of human mast cell tryptase with biological protease inhibitors (1990), Arch. Biochem. Biophys., 276, 26-31.
Organisms: Homo sapiens
Substrates and products: the enzyme inactivates fibrinogen and high-molecular weight kininogen and converts C3 to C3a
Inhibitors (-): antileukoprotease; antithrombin III; hirudin; low-molecular weight elastase inhibitor from human lung; no specific physiologic inhibitor has yet been found for the protease
Source tissue: mast cell

Muramatu, M.; Itoh, T.; Takei, M.; Endo, K. Tryptase in rat mast cells: properties and inhibition by various inhibitors in comparison with chymase (1988), Biol. Chem. Hoppe-Seyler, 369, 617-625.
Organisms: Rattus norvegicus
Substrates and products: N-tert-Butyloxycarbonyl-Phe-Ser-Arg 4-methylcoumarin 7-amide + H2O -> N-tert-Butyloxycarbonyl-Phe-Ser-Arg + 7-amino-4-methylcoumarin; N-tert-Butyloxycarbonyl-Val-Pro-Arg 4-methylcoumarin 7-amide + H2O -> N-tert-Butyloxycarbonyl-Val-Pro-Arg + 7-amino-4-methylcoumarin
Inhibitors (-): 4-Amidinophenylpyruvic acid; 4-nitrophenyl 4-guanidinobenzoate; benzamidine; diisopropyl fluorophosphate; leupeptin; N-tosyl-L-Lys chloromethyl ketone; trans-4-(Guanidinomethyl)cyclohexanecarboxylic acid esters (most effective: trans-4-(guanidinomethyl)cyclohexanecarboxylic acid butylphenyl ester)
Source tissue: mast cell (peritoneal)
Molecular weight: 120000 Da (rat, gel filtration)
pH optimum: 7.1

Remington, S.J.; Woodbury, R.G.; Reynolds, R.A.; Matthews, B.W.; Neurath, H. The structure of rat mast cell protease II at 1.9-A resolution (1988), Biochemistry, 27, 8097-8105.
Organisms: Rattus norvegicus
Source tissue: mast cell
Crystal structure: structure of the rat enzyme at 1.9 A resolution

Caughey, G.H.; Viro, N.F.; Ramachandran, J.; Lazarus, S.C.; Borson, D.B.; Nadel, J.A. Dog mastocytoma tryptase: affinity purification, characterization, and amino-terminal sequence (1987), Arch. Biochem. Biophys., 258, 555-563.
Organisms: Canis lupus familiaris
Substrates and products: Benzoyl-L-Lys-Gly-L-Arg 4-nitroanilide + H2O -> Benzoyl-L-Lys-Gly-L-Arg + 4-nitroaniline (best of the substrates screened); D-Phe-piperocolyl-L-Arg 4-nitroanilide + H2O -> D-Phe-piperocolyl-L-Arg + 4-nitroaniline; L-pyroGlu-Gly-Arg 4-nitroanilide + H2O -> L-pyroGlu-Gly-Arg + 4-nitroaniline; Tosyl-Gly-L-Pro-Arg 4-nitroanilide + H2O -> Tosyl-Gly-L-Pro-Arg + 4-nitroaniline
Inhibitors (-): diisopropyl fluorophosphate; not: alpha1-proteinase inhibitor; plasma; N-tosyl-L-Lys chloromethyl ketone; NaCl
Source tissue: mast cell (propagated in nude mice)
Subunits: x * 31000 + x * 32000, dog, SDS-PAGE of denatured enzyme
Molecular weight: 31000 Da (x * 31000 + x * 32000, dog, SDS-PAGE of denatured enzyme); 32000 Da (x * 31000 + x * 32000, dog, SDS-PAGE of denatured enzyme); 132000 Da (dog, gel filtration)
Stability: heparin stabilizes

Fiorucci, L.; Erba, F.; Falasca, L.; Dini, L.; Ascoli, F. Localization and interaction of bovine pancreatic trypsin inhibitor and tryptase in the granules of bovine mast cells (1995), Biochim. Biophys. Acta, 1243, 407-413.
Organisms: Bos taurus
Inhibitors (-): Bovine pancreatic trypsin inhibitor (may play a physiological role in regulation of tryptase proteolytic activity)
Localisation: mast cell granule
Source tissue: mast cell (from liver capsule)

Fiorucci, L.; Erba, F.; Ascoli, F. Bovine tryptase: purification and characterization (1992), Biol. Chem. Hoppe-Seyler, 373, 483-490.
Organisms: Bos taurus
Substrates and products: Benzyloxycarbonyl-Ala-Arg-Arg 4-methylcoumarin 7-amide + H2O -> Benzyloxycarbonyl-Ala-Arg-Arg + 7-amino-4-methylcoumarin; Benzyloxycarbonyl-Arg 4-methylcoumarin 7-amide + H2O -> Benzyloxycarbonyl-Arg + 7-amino-4-methylcoumarine; N-tert-Butyloxycarbonyl-Phe-Ser-Arg 4-methylcoumarin 7-amide + H2O -> N-tert-Butyloxycarbonyl-Phe-Ser-Arg + 7-amino-4-methylcoumarin; N-tert-Butyloxycarbonyl-Val-Pro-Arg 4-methylcoumarin 7-amide + H2O -> N-tert-Butyloxycarbonyl-Val-Pro-Arg + 7-amino-4-methylcoumarin; tert-butyloxycarbonyl-Gly-Lys-Arg 4-methylcoumarin 7-amide + H2O -> tert-butyloxycarbonyl-Gly-Lys-Arg + 7-amino-4-methylcoumarin
Inhibitors (-): Aprotinin; Bovine pancreatic trypsin inhibitor (pH-dependent); diisopropyl fluorophosphate; leupeptin; N-tosyl-L-Lys chloromethyl ketone; N-tosyl-L-Phe chloromethyl ketone (weak); NaCl
KM: 0.0002 mM for Benzyloxycarbonyl-Ala-Arg-Arg 4-methylcoumarin 7-amide; 0.0046 mM for Tert-Butyloxycarbonyl-Gly-Lys-Arg 4-methylcoumarin 7-amide; 0.0231 mM for benzyloxycarbonyl-Arg 4-methylcoumarin 7-amide; 0.029 mM for tert-butyloxycarbonyl-Phe-Ser-Arg 4-methylcoumarin 7-amide; 0.031 mM for tert-butyloxycarbonyl-Val-Pro-Arg 4-methylcoumarin 7-amide
kcat: 0.05 s-1 for benzyloxycarbonyl-Arg 4-methylcoumarin 7-amide; 0.5 s-1 for Tert-Butyloxycarbonyl-Gly-Lys-Arg 4-methylcoumarin 7-amide; 0.8 s-1 for Benzyloxycarbonyl-Ala-Arg-Arg 4-methylcoumarin 7-amide; 1.4 s-1 for tert-butyloxycarbonyl-L-Val-L-Pro-L-Arg-4-methylcoumarin 7-amide; 2.2 s-1 for tert-butyloxycarbonyl-Phe-Ser-Arg 4-methylcoumarin 7-amide
Source tissue: mast cell
Subunits: x * 39000 + x * 40000, SDS-PAGE of DFP-labelled enzyme
Molecular weight: 39000 Da (x * 39000 + x * 40000, SDS-PAGE of DFP-labelled enzyme); 40000 Da (x * 39000 + x * 40000, SDS-PAGE of DFP-labelled enzyme); 360000 Da (gel filtration); 360000 Da (bovine)
Temperature optimum: 25 °C (assay at)
Storage: -20°C, high salt concentration, 50% glycerol, stable for some months; 4°C, pH 6.1, high salt concentration, stable for about 2 or 3 weeks

Walls, A.F.; Bennett, A.R.; Sueiras-Diaz, J.; Olsson, H. The kininogenase activity of human mast cell tryptase (1992), Biochem. Soc. Trans., 20, 260S.
Organisms: Homo sapiens
Natural substrates and products: tryptase may have kallikrein-like activity under physiological conditions, tryptase could be of importance in the generation of kinnins subsequent to mast cell activation
Substrates and products: kininogenase activity
Inhibitors (-): antipain; benzamidine; leupeptin; N-tosyl-L-Lys chloromethyl ketone
Source tissue: mast cell
pH optimum: 8

Braganza, V.J.; Simmons, W.H. Tryptase from rat skin: purification and properties (1991), Biochemistry, 30, 4997-5007.
Organisms: Rattus norvegicus
Substrates and products: specificity overview: peptide 4-nitroanilides; not: casein, hemoglobin, azocoll; N-Benzoyl-Arg ethyl ester + H2O -> ?; neurotensin + H2O -> ?; Oxidized B-chain of insulin + H2O -> ? (cleavage at Arg8-Gly9-NH2, Arg8-Arg9- and Arg22-Gly23-bonds); [Arg8]vasopressin + H2O -> ?
Inhibitors (-): 4-Methylumbelliferyl 4-guanidinobenzoate; 4-nitrophenyl 4-guanidinobenzoate; alpha1-antitrypsin (not); antipain; Aprotinin; diisopropyl fluorophosphate; HgCl2; leupeptin; lima bean trypsin inhibitor; ovomucoid; N-tosyl-L-Lys chloromethyl ketone; Soybean trypsin inhibitor (not)
Source tissue: skin
Post-translational modification: glycoprotein (treatment of the enzyme with N-glycosidase decreases the subunit MW by 4000); glycoprotein (putative glycosylation site at residue 21)
Subunits: x * 30000-34000, rat
Molecular weight: 145000 Da (rat, gel filtration)
pH optimum: 7.5-8
pH range: 6-8.5 (no activity below pH 6 or above pH 8.5)
pH stability: 3.5-7.5 (25°C, 2 h, relatively stable in this range, rapid loss of activity below and above)
Thermal stability: presence of 1 M NaCl improves thermal stability, heparin does not stabilize the enzyme against thermal denaturation; 25 °C (pH 7.5, 30 min, stable up to); 30 °C (pH 7.5, 30 min, 50% loss of activity); 35 °C (pH 7.5, 30 min, complete loss of activity at 35°C or above)
Stability: stable to repeated freeze-thaw cycles
Storage: 25°C, stable for at least 8 days; 4°C, stable for at least 6 months in buffer containing NaCl, rapid loss of activity without addition of NaCl; NaCl, 1 M, necessary for long term storage
Purification: multiple isoelectric forms

Dietze, S.C.; Auerswald, E.A.; Fritz, H. A new, highly sensitive enzymic assay for human tryptase and its use for identification of tryptase inhibitors (1990), Biol. Chem. Hoppe-Seyler, 371, 65-73.
Organisms: Homo sapiens
Substrates and products: benzoyl-Arg 4-nitroanilide + H2O -> benzoyl-Arg + 4-nitroaniline; prothrombin + H2O -> thrombin + ?
Inhibitors (-): Aprotinin

Schwartz, L.B.; Bradford, T.R.; Lee, D.C.; Chlebowski, J.F. Immunologic and physicochemical evidence for conformational changes occurring on conversion of human mast cell tryptase from active tetramer to inactive monomer. Production of monoclonal antibodies recognizing active tryptase (1990), J. Immunol., 144, 2304-2311.
Organisms: Homo sapiens
Substrates and products: Tosyl-Arg methyl ester + H2O -> ?
Source tissue: mast cell
Purification: immunoaffinity purification with mouse monoclonal antibody, B2, G4, B2 and C11

Sommerhoff, C.P.; S๖llner, C.; Mentele, R.; Piechottka, G.P.; Auerswald, E.A.; Fritz, H. A Kazal-type inhibitor of human mast cell tryptase: isolation from the medical leech Hirudo medicinalis, characterization, and sequence analysis (1994), Biol. Chem. Hoppe-Seyler, 375, 685-694.
Organisms: Homo sapiens
Inhibitors (-): Tryptase inhibitor derived from the medical leech Hirudo medicinalis

Sturzebecher, J.; Prasa, D.; Sommerhoff, C.P. Inhibition of human mast cell tryptase by benzamidine derivatives (1992), Biol. Chem. Hoppe-Seyler, 373, 1025-1030.
Organisms: Homo sapiens
Inhibitors (-): benzamidine and derivatives
Source tissue: mast cell

Schechter, N.M.; Eng, G.Y.; McCaslin, D.R. Human skin tryptase: kinetic characterization of its spontaneous inactivation (1993), Biochemistry, 32, 2617-2625.
Organisms: Homo sapiens
Source tissue: skin
Stability: kinetic characterization of spontaneous inactivation

Suzuki, K.; Lees, M.; Newlands, G.F.J.; Nagase, H.; Woolley, D.E. Activation of precursors for matrix metalloproteinases 1 (interstitial collagenase) and 3 (stromelysin) by rat mast-cell proteinases I and II (1995), Biochem. J., 305, 301-306.
Organisms: Rattus norvegicus
Substrates and products: no activation of the precursor of matrix metalloproteinase 2; Precursor of matrix metalloproteinase 1 + H2O -> ? (conversion of the 52000 MW precursor into a 41000 MW protein, generation of new N-termini, namely Gln80 and Val82); Precursor of matrix metalloproteinase 3 + H2O -> ? (conversion of the 57000 MW precursor to a 45000 MW polypeptide, N-terminal amino acid is Phe83)
Source tissue: mast cell

Pallaoro, M.; Gambacurta, A.; Fiorucci, L.; Mignogna, G.; Barra, D.; Ascoli, F. cDNA cloning and primary structure of tryptase from bovine mast cells, and evidence for the expression of bovine pancreatic trypsin inhibitor mRNA in the same cells (1996), Eur. J. Biochem., 237, 100-105.
Organisms: Bos taurus
Source tissue: mast cell

Little, S.S.; Johnson, D.A. Human mast cell tryptase isoforms: separation and examination of substrate-specificity differences (1995), Biochem. J., 307, 341-346.
Organisms: Homo sapiens
Substrates and products: High-molecular mass kininogen + H2O -> ?; N-Carbobenzoxy-Arg-Arg 4-methylcoumarin 7-amide + H2O -> N-Carbobenzoxy-Arg-Arg + 7-amino-4-methylcoumarin; N-Carbobenzoxy-Phe-Arg 4-methylcoumarin 7-amide + H2O -> N-Carbobenzoxy-Phe-Arg + 7-amino-4-methylcoumarin; Vasoactive intestinal peptide + H2O -> ?
Localisation: mast cell granule
Source tissue: lung; mast cell
Subunits: x * 29000 + x * 33000, human, SDS-PAGE
Molecular weight: 29000 Da (x * 29000 + x * 33000, human, SDS-PAGE); 33000 Da (x * 29000 + x * 33000, human, SDS-PAGE)
Purification: low MW and high MW isoforms, may represent different gene products or they may result from post-translational modification

Fiorucci, L.; Erba, F.; Coletta, M.; Ascoli, F. Evidence for multiple interacting binding sites in bovine tryptase (1995), FEBS Lett., 363, 81-84.
Organisms: Bos taurus
Substrates and products: N-tert-Butyloxycarbonyl-Phe-Ser-Arg 4-methylcoumarin 7-amide + H2O -> N-tert-Butyloxycarbonyl-Phe-Ser-Arg + 7-amino-4-methylcoumarin
Inhibitors (-): Bovine pancreatic trypsin inhibitor (the functional unit of bovine tryptase is formed of at least 4 binding sites for this inhibitor)
Localisation: mast cell granule
Source tissue: mast cell

Osman, I.A.R.; Garrett, J.R.; Smith, R.E. Enzyme histochemical discrimination between tryptase and chymase in mast cells of human gut (1989), J. Histochem. Cytochem., 37, 415-421.
Organisms: Homo sapiens
Substrates and products: Benzyloxycarbonyl-Ala-Ala-Lys 4-methoxy-2-naphthylamide + H2O -> ?; D-Val-Leu-Arg 4-methoxy-2-naphthylamide + H2O -> ?
Source tissue: mast cell

Sakai, K.; Long, S.D.; Pettit, D.A.D.; Cabral, G.A.; Schwartz, L.B. Expression and purification of recombinant human tryptase in a baculovirus system (1996), Protein Expr. Purif., 7, 67-73.
Organisms: Homo sapiens
Purification: expression and purification of recombinant human enzyme in a baculovirus system; multiple electrophoretic forms